2-methoxyestrone (Homo sapiens): relations recorded in Comparative Toxicogenomics Database

2-methoxyestrone is produced from 2-methoxy-17beta-estradiol.